MIR144 (Homo sapiens): relations recorded in Comparative Toxicogenomics Database
This database curates links between chemicals and genes. Its gene-to-gene pairs are inferred by rule, often only because both genes are linked to the same chemical, so the cited papers may not show a direct effect.

MIR144 has its expression controlled by SOD1 [PMID 27629361].
MIR144 is affected by (-)-citrinin [PMID 30428381]; 17beta-estradiol [PMID 22950660]; Arsenic Trioxide [PMID 22072212]; N-acetyl-L-cysteine [PMID 23584289]; ochratoxin A [PMID 30428381]; progesterone [PMID 22950660]; sodium arsenite [PMID 34032870]; streptozocin.